SCP2 (Homo sapiens): relations recorded in Recon X
These relations were computed from reaction records, so a cited paper may support only one of the underlying steps.

SCP2 catalyses a step that follows the step catalysed by ACAA1 [PMID 1679347, 1703300, 7487879, 7649996, 7775433, 7923814 and 13 more]; ACAA2 [PMID 7649996, 7775433, 7923814, 9469587, 9568246, 9819701 and 7 more]; ACADM [PMID 2565344, 10706581]; ACADS [PMID 2565344, 10706581]; ACAT1 [PMID 676035, 10706581, 17371050]; ACAT2 [PMID 1703300, 10706581, 11108725, 15733928]; ACOT2 [PMID 1703300, 9153233, 10092594, 10578051, 10706581, 10817395 and 6 more]; ACOT4 [PMID 1703300, 8656081, 9153233, 9245689, 10092594, 10578051 and 13 more]; ACOT7 [PMID 9153233, 10092594, 10578051, 10706581, 10817395, 10944470 and 5 more]; ACOT8 [PMID 1121274, 1703300, 3746130, 6378901, 8656081, 9153233 and 18 more]; ACOX3 [PMID 1679347, 1703300, 7487879, 8188243, 10706581, 11591435 and 2 more]; ACSL1 [PMID 1703300, 9784915, 10479480, 10675551, 10706581, 11060359 and 2 more]; ACSL3 [PMID 1703300, 9784915, 10479480, 10675551, 10706581, 11060359 and 2 more]; ACSL4 [PMID 1703300, 9784915, 10479480, 10675551, 10706581, 11060359 and 2 more]; ACSL5 [PMID 1703300, 9784915, 10479480, 10675551, 10706581, 11060359 and 2 more]; ACSS1 [PMID 10706581, 11150295]; ADH1A [PMID 10706581]; ADH1B [PMID 10706581]; ADH1C [PMID 10706581]; ADH4 [PMID 10706581]; ADH5 [PMID 10706581]; ADH6 [PMID 10706581]; ADH7 [PMID 10706581]; ALAS1 [PMID 2095458, 2263504, 10706581]; ALAS2 [PMID 2095458, 2263504, 10706581].
SCP2 catalyses a step that follows the step catalysed by ALDH6A1 [PMID 1527093, 10706581, 10947204]; ALDOB [PMID 1703300, 1735445, 1988962, 2355017, 6361812, 7892212 and 1 more]; ALDOC [PMID 1703300, 1735445, 1988962, 2355017, 6361812, 7892212 and 1 more]; AMACR [PMID 1703300]; BAAT [PMID 1703300, 8034703, 8656081, 9153233, 9245689, 10092594 and 14 more]; BCKDHB [PMID 2699399, 9665099, 10706581]; CPT2 [PMID 1528846, 10706581]; CRAT [PMID 1703300, 2351134, 3759988, 7654220, 7829107, 8656081 and 9 more]; CROT [PMID 2005, 1703300, 7829107, 8656081, 9245689, 10486279 and 8 more]; CS [PMID 9933076, 10706581, 16006620]; ECHS1 [PMID 8188708, 10706581, 11580916]; EHHADH [PMID 1679347, 1703300, 7487879, 8188243, 10706581, 11591435 and 4 more]; ENPP1 [PMID 1121274, 1679347, 3194209, 6378901, 8241273, 10706581]; ENTPD1 [PMID 7592562, 10706581, 11923312, 11994049, 13163064, 15893380]; ENTPD3 [PMID 7592562, 10706581, 11923312, 11994049, 13163064, 15893380]; ENTPD8 [PMID 7592562, 10706581, 11923312, 11994049, 13163064, 15893380]; FASN [PMID 7567999, 10706581, 11330072]; GCAT [PMID 2263504, 10706581, 10712613]; GLYAT [PMID 657530, 3707752, 10079066, 10706581, 10903396, 11406611]; GNPAT [PMID 1703300, 8186247, 8656081, 9245689, 9459311, 9536089 and 6 more]; HADH [PMID 2817332, 10231530, 10706581]; HADHB [PMID 7649996, 7775433, 7923814, 9469587, 9568246, 9819701 and 7 more]; HMGCS2 [PMID 7893153, 10706581]; HSD17B4 [PMID 1679347, 1703300, 7487879, 8188243, 8656081, 8902629 and 12 more]; IDH1 [PMID 1703300, 1735445, 1988962, 2355017, 6361812, 7892212 and 1 more].
SCP2 catalyses a step that follows the step catalysed by IDH2 [PMID 1703300, 1735445, 1988962, 2355017, 6361812, 7892212 and 1 more]; ITPA [PMID 1703300, 1735445, 1988962, 2355017, 6361812, 7892212 and 1 more]; MCAT [PMID 10706581, 12882974]; MCCC1 [PMID 7059658, 10706581]; MCCC2 [PMID 7059658, 10706581]; MLYCD [PMID 10706581, 12123667, 12955715]; NAGS [PMID 7126172, 8898873, 10706581, 12459178, 12594532]; PANK1 [PMID 1121274, 1679347, 3194209, 6378901, 8241273, 10706581]; PANK2 [PMID 1121274, 1679347, 3194209, 6378901, 8241273, 10706581]; PANK3 [PMID 1121274, 1679347, 3194209, 6378901, 8241273, 10706581]; PANK4 [PMID 1121274, 1679347, 3194209, 6378901, 8241273, 10706581]; SCD [PMID 8076640, 9620315, 10706581]; SCD5 [PMID 8076640, 9620315, 10706581]; SDS [PMID 34392, 6151837, 7696329, 10706581, 11322891, 12545200 and 1 more]; SLC25A16 [PMID 10706581, 14598172]; SLC27A2 [PMID 1703300, 9784915, 10479480, 10675551, 10706581, 11060359 and 3 more]; SPR [PMID 1735445, 1988962, 2355017, 6361812, 7892212, 10706581]; SUCLA2 [PMID 9765291, 10706581, 13783048]; SUCLG1 [PMID 9765291, 10706581, 13783048]; SUCLG2 [PMID 9765291, 10706581, 13783048]; TUBA8 [PMID 8188708, 10706581, 11580916].
SCP2 catalyses a step that precedes the step catalysed by ACAA1 [PMID 1679347, 1703300, 3597357, 3821403, 4062874, 7487879 and 31 more]; ACAA2 [PMID 3597357, 4062874, 7649996, 7775433, 7923814, 9469587 and 12 more]; ACAD10 [PMID 2565344, 3035565, 7698750, 8276399, 10706581, 12359132 and 2 more]; ACAD11 [PMID 2565344, 3035565, 7698750, 8276399, 10706581, 12359132 and 2 more]; ACAD8 [PMID 2565344, 3035565, 7698750, 8276399, 10706581, 12359132 and 2 more]; ACAD9 [PMID 2565344, 3035565, 7698750, 8276399, 10706581, 12359132 and 2 more]; ACADM [PMID 2565344, 3035565, 7698750, 8276399, 9819701, 10706581 and 5 more]; ACADS [PMID 2565344, 3035565, 7698750, 8276399, 10706581, 12359132 and 4 more]; ACADSB [PMID 2565344, 3035565, 7698750, 8276399, 10706581, 12359132 and 2 more]; ACADVL [PMID 10706581, 20195903, 20490924]; ACAT1 [PMID 676035, 10706581, 17371050]; ACOT2 [PMID 1703300, 9153233, 10092594, 10578051, 10706581, 10817395 and 6 more]; ACOT4 [PMID 1703300, 9153233, 10092594, 10578051, 10706581, 10817395 and 6 more]; ACOT7 [PMID 9153233, 10092594, 10578051, 10706581, 10817395, 10944470 and 5 more]; ACOT8 [PMID 1121274, 1703300, 3746130, 6378901, 8656081, 9153233 and 14 more]; ACOX1 [PMID 3821403, 7876265, 9827430, 10706581, 10709653, 11124748 and 10 more]; ACOX3 [PMID 1679347, 7487879, 8188243, 10706581, 11591435, 12814641 and 1 more]; ACSL1 [PMID 9784915, 10479480, 10675551, 10706581, 11060359, 11356164 and 1 more]; ACSL3 [PMID 9784915, 10479480, 10675551, 10706581, 11060359, 11356164 and 1 more]; ACSL4 [PMID 9784915, 10479480, 10675551, 10706581, 11060359, 11356164 and 1 more]; ACSL5 [PMID 9784915, 10479480, 10675551, 10706581, 11060359, 11356164 and 1 more]; ACSM1 [PMID 3297476, 10706581, 11470804]; ACSS1 [PMID 4326157, 10706581, 11150295]; ADH1A [PMID 10706581]; ADH1B [PMID 10706581].
SCP2 catalyses a step that precedes the step catalysed by ADH1C [PMID 10706581]; ADH4 [PMID 10706581]; ADH5 [PMID 10706581]; ADH6 [PMID 10706581]; ADH7 [PMID 10706581]; ALDH6A1 [PMID 1527093, 6418146, 10706581, 10947204]; ALDOB [PMID 1735445, 1988962, 2355017, 6361812, 7892212, 10706581]; ALDOC [PMID 1735445, 1988962, 2355017, 6361812, 7892212, 10706581]; AMACR [PMID 10706581]; BAAT [PMID 1703300, 8034703, 9153233, 10092594, 10578051, 10706581 and 10 more]; BCKDHA [PMID 1429740, 2914958, 10706581]; BCKDHB [PMID 1429740, 2699399, 2914958, 9665099, 10706581]; CPT2 [PMID 1528846, 1988962, 10706581, 11274214]; CRAT [PMID 1703300, 2351134, 3759988, 7654220, 7829107, 8656081 and 9 more]; CROT [PMID 2005, 1703300, 7829107, 10706581, 11356164, 15060085 and 2 more]; DBT [PMID 1429740, 2914958, 10706581]; DLD [PMID 1429740, 1542694, 2914958, 10706581, 12372595, 16436377]; DLST [PMID 1542694, 10706581]; ECHS1 [PMID 10706581, 20195903, 20490924]; EHHADH [PMID 1679347, 7487879, 8188243, 10706581, 11591435, 12814641 and 1 more]; ENPP1 [PMID 1121274, 1679347, 3194209, 6378901, 8241273, 10706581]; ENTPD1 [PMID 7592562, 10706581]; ENTPD3 [PMID 7592562, 10706581]; ENTPD8 [PMID 7592562, 10706581]; GCAT [PMID 10706581, 10712613].
SCP2 catalyses a step that precedes the step catalysed by GLYAT [PMID 657530, 3707752, 10079066, 10706581, 10903396, 11406611]; GMPS [PMID 4073493, 10706581]; HADH [PMID 10706581, 20195903, 20490924]; HADHB [PMID 3597357, 4062874, 7649996, 7775433, 7923814, 9469587 and 12 more]; HSD17B4 [PMID 1679347, 3821403, 7487879, 7876265, 8188243, 9827430 and 16 more]; MCAT [PMID 10706581, 12882974]; MCCC1 [PMID 7059658, 10706581]; MCCC2 [PMID 7059658, 10706581]; MYO5B [PMID 3597357, 4062874, 10502673, 10706581]; NAGS [PMID 7126172, 8898873, 10706581, 12459178, 12594532]; OGDH [PMID 1542694, 10706581]; PANK1 [PMID 1121274, 1679347, 3194209, 6378901, 8241273, 10706581]; PANK2 [PMID 1121274, 1679347, 3194209, 6378901, 8241273, 10706581]; PANK3 [PMID 1121274, 1679347, 3194209, 6378901, 8241273, 10706581]; PANK4 [PMID 1121274, 1679347, 3194209, 6378901, 8241273, 10706581]; PCCA [PMID 3460076, 8188292, 10706581]; PCCB [PMID 3460076, 8188292, 10706581]; PDHA1 [PMID 10706581, 12372595, 16436377]; PDHA2 [PMID 10706581, 12372595, 16436377]; PDHB [PMID 10706581, 12372595, 16436377]; PDHX [PMID 1542694, 10706581, 12372595, 16436377]; PHYH [PMID 1703300, 8954107, 9326940]; SCD [PMID 8076640, 9620315, 10706581]; SCD5 [PMID 8076640, 9620315, 10706581]; SLC25A16 [PMID 10706581, 14598172].
SCP2 catalyses a step that precedes the step catalysed by SLC27A2 [PMID 1703300, 9784915, 10198260, 10479480, 10675551, 10706581 and 4 more]; SPR [PMID 1735445, 1988962, 2355017, 6361812, 7892212, 10706581]; SUCLA2 [PMID 9765291, 10706581, 13783048]; SUCLG1 [PMID 9765291, 10706581, 13783048]; SUCLG2 [PMID 9765291, 10706581, 13783048]; TUBA8 [PMID 3821403, 7876265, 9827430, 10706581, 10709653, 11124748 and 10 more].
SCP2 controls consumption of 3alpha,7alpha,12alpha-trihydroxy-24-oxo-5beta-cholestan-26-oyl-CoA(4-); 3alpha,7alpha-dihydroxy-5beta-cholest-24-enoyl-CoA [PMID 1703300]; 3alpha,7alpha-dihydroxy-5beta-cholestan-26-oyl-CoA [PMID 10706581]; carbon dioxide [PMID 1703300]; chenodeoxycholoyl-CoA [PMID 10706581]; coenzyme A(4-) [PMID 1703300, 8656081, 9245689, 10706581, 11734571, 12543708 and 1 more]; propionyl-CoA(4-) [PMID 10706581].
SCP2 controls production of 3alpha,7alpha-dihydroxy-5beta-cholestan-26-oyl-CoA [PMID 10706581]; chenodeoxycholoyl-CoA [PMID 10706581]; choloyl-CoA(4-) [PMID 1703300, 10706581, 12543708]; coenzyme A(4-) [PMID 10706581]; propionyl-CoA(4-) [PMID 1703300, 10706581].
SCP2 controls transport of the chemical phytanoyl-CoA(4-) [PMID 1703300].